Pathway figure: MUC1-C Oncoprotein as a Target in Breast Cancer; Activation of Signaling Pathways and Therapeutic Approaches
Paper: MUC1-C Oncoprotein as a Target in Breast Cancer; Activation of Signaling Pathways and Therapeutic Approaches. Donald W. Kufe. Oncogene. ;32(9):1073-1081. PMC3621754, F4
Text mining of the figure suggests these Homo sapiens genes: HSP90B1, CLTC, CLTA, HSP90AB1, CLTB, TRAP1

Caption: MUC1-C cycles from the cell membrane to endosomes and then back to the cell membrane (; ). Alternatively, with overexpression in breast cancer cells, MUC1-C accumulates in cytoplasm where it forms homodimers that are mediated by the CQC motif in the MUC1-C cytoplasmic domain (). MUC1-C dimerization is necessary for transport into the nucleus by importin-β (). In the nucleus, MUC1-C associates with transcription factors, such as STAT1/3, NF-κB RelA and ERα, and contributes to transactivation of their target genes (). MUC1-C is also transported to the mitochondrial outer membrane where it blocks activation of the intrinsic apoptotic pathway ().
